Target: ARPC4
Organism: Homo sapiens
Identifier: P59998
Protein name: Actin-related protein 2/3 complex subunit 4

Regulation collected from pathway and interaction resources:
WAS (Actin nucleation-promoting factor WAS) activates ARPC4 [SPIKE, Wang; PMID 17145710]
Signalling regulators without a cited paper, each activates ARPC4: ABI1, ABI2, ARF1, ARHGAP10, BRK1, CTTN, CYFIP2, ENAH, NCKAP1, WASF1, WASF2, WASF3 [Wang]; WASL [HuRI, Wang]
Binding partners, no direction known: ACTR3 [HINT, HPRD, Wang; PMID 11721045, 11741539, 32548263, 32661131, 33961781, 38267598]; ACTR3B [HINT, IntAct, SPIKE; PMID 17353931, 33961781, 17145710]; ARPC1A [HINT, Wang; PMID 26655834, 32661131, 33961781]; ARPC1B [HINT, HPRD, Wang; PMID 11721045, 11741539, 20404198, 26655834, 32548263, 32661131, 33961781, 38267598]; ARPC2 [HINT, HPRD, Lit-BM-17, Wang; PMID 11162547, 11721045, 11741539, 32548263, 32661131, 33961781, 35271311, 38267598, 11805826]; ARPC3 [HINT, HPRD, HuRI, IntAct, Lit-BM-17, Wang; PMID 11162547, 23148219, 33961781, 35271311, 32296183]; ARPC5 [BioGRID, HINT, HPRD, Lit-BM-17, Wang; PMID 12451597, 11162547, 11721045, 11741539, 26655834, 32548263, 32661131, 33961781]; ARPC5L [HINT, HPRD, HuRI, IntAct, SPIKE; PMID 26655834, 32661131, 33961781, 38267598, 16169070, 30021884, 32296183]; NELFCD [HPRD, SPIKE; PMID 16169070]; PNMA5 [HuRI, IntAct; PMID 25416956, 31515488, 32296183]; RNF130 [HPRD, SPIKE; PMID 16169070]

Intercellular roles and location: ecm, intracellular